Pathway figure: Structure and biosynthesis of folates in plants
Paper: Biofortification of plant-based food: Enhancing folate levels by metabolic engineering. Dean DellaPenna. Proc Natl Acad Sci U S A. 2007 Mar 6;104(10):3675-3676. PMC1820641, Fig. 1

Caption: Structure and biosynthesis of folates in plants. (A) The chemical structure of monoglutamyl tetrahydrofolate is shown. The pteridine-, PABA-, and glutamate-derived moieties are color-coded. (B) The plant folate biosynthetic pathway is shown. The pteridine pathway leading to hydroxymethyldihydropterin (HMDHP) is shown in blue, the pathway leading to p-aminobenzoate is shown in green, and steps localized in the mitochondria are in black. Open circles indicate possible transporters. Red arrows indicate the two enzymes (GCHI and ADCS) engineered by Diaz de la Garza et al. (). DHN, dihydroneopterin; -P, monophosphate; -PP, pyrophosphate; -PPP, triphosphate; DHM, dihydromonapterin.
